Reactions recorded in ECMDB (Escherichia coli K-12 MG1655)

PE(18:1(9Z)/14:0) + PG(18:1(9Z)/16:0) => Ethanolamine + CL(18:1(9Z)/16:0/18:1(9Z)/14:0) (PW_R005088)
PE(16:0/19:0cycw8c) + PG(18:1(9Z)/18:1(9Z)) => Ethanolamine + CL(18:1(9Z)/16:0/19:0cycv8c/18:1(9Z)) (PW_R005089)
PE(17:0cycw7c/19:iso) + PG(14:0/14:0) => CL(17:0cycw7c/19:0cycv8c/14:0/14:0) + Ethanolamine (PW_R005090)
PG(17:0/17:0) + PE(17:0cycw7c/17:0cycw7c) => CL(17:0cycw7c/17:0cycw7c/17:0cycw7c/17:0cycw7c) + Ethanolamine (PW_R005091)
PG(18:1(9Z)/16:0) + PE(19:0cycv8c/19:iso) => Ethanolamine + CL(18:1(9Z)/16:0/19:0cycv8c/19:0cycv8c) (PW_R005092)
PG(18:1(9Z)/18:1(9Z)) + PE(15:0/17:0cycw7c) => Ethanolamine + CL(18:1(9Z)/16:0/17:0cycw7c/18:1(9Z)) (PW_R005093)
PE(17:0cycw7c/17:0cycw7c) + PG(14:0/17:0cycw7c) => CL(17:0cycw7c/17:0cycw7c/17:0cycw7c/14:0) + Ethanolamine (PW_R005094)
1-Acyl-sn-glycero-3-phosphoethanolamine (N-C14:0) + Water => Glycerylphosphorylethanolamine + Hydrogen ion + tetradecanoate (n-C14:0) (PMID 21988831)
PE(17:0cycw7c/17:0cycw7c) + PG(18:1(9Z)/16:0) => Ethanolamine + CL(18:1(9Z)/16:0/17:0cycw7c/17:0cycw7c) (PW_R005095)
PG(18:1(9Z)/16:1(9Z)) + PE(16:1(9Z)/19:iso) => Ethanolamine + CL(18:1(9Z)/16:1(9Z)/16:1(9Z)/19:0cycv8c) (PW_R005096)
PE(16:1(9Z)/17:0) + PG(18:1(9Z)/16:1(9Z)) => Ethanolamine + CL(18:1(9Z)/16:1(9Z)/16:1(9Z)/17:0cycw7c) (PW_R005097)
PG(16:0/16:0) + PE(18:1(9Z)/19:iso) => CL(18:1(9Z)/16:0/19:0cycv8c/16:0) + Ethanolamine (PW_R005098)
PG(17:0/18:1(11Z)) + PE(16:0/16:0) => CL(18:1(9Z)/16:0/17:0cycw7c/16:0) + Ethanolamine (PW_R005100)
PE(16:1(9Z)/14:0) + PG(18:1(9Z)/16:1(9Z)) => Ethanolamine + CL(18:1(9Z)/16:1(9Z)/16:1(9Z)/14:0) (PW_R005101)
PE(18:1(9Z)/19:iso) + PG(18:1(9Z)/16:1(9Z)) => Ethanolamine + CL(18:1(9Z)/16:1(9Z)/18:1(9Z)/19:0cycv8c) (PW_R005102)
PE(15:0/17:0cycw7c) + PG(18:1(9Z)/18:1(9Z)) => CL(18:1(9Z)/18:1(9Z)/17:0cycw7c/15:0cyclo) + Ethanolamine (PW_R005103)
PE(18:1(9Z)/14:0) + PG(18:1(9Z)/16:1(9Z)) => Ethanolamine + CL(18:1(9Z)/16:1(9Z)/18:1(9Z)/14:0) (PW_R005104)
PG(18:1(9Z)/18:1(9Z)) + PE(15:0/17:0cycw7c) => CL(18:1(9Z)/18:1(9Z)/17:0cycw7c/16:0) + Ethanolamine (PW_R005105)
1-Acyl-sn-glycero-3-phosphoethanolamine (N-C14:1) + Water => Glycerylphosphorylethanolamine + Hydrogen ion + Tetradecenoate (N-C14:1) (PMID 21988831)
PE(16:1(9Z)/17:0) + PG(18:1(9Z)/18:1(9Z)) => CL(18:1(9Z)/18:1(9Z)/17:0cycw7c/16:1(9Z)) + Ethanolamine (PW_R005107)
PE(19:iso/18:1(9Z)) + PG(18:1(9Z)/16:1(9Z)) => Ethanolamine + CL(18:1(9Z)/16:1(9Z)/19:0cycv8c/18:1(9Z)) (PW_R005108)
PE(14:0/15:0) + PG(18:1(9Z)/18:1(9Z)) => CL(18:1(9Z)/18:1(9Z)/14:0/15:0cyclo) + Ethanolamine (PW_R005109)
PE(19:0cycv8c/19:iso) + PG(18:1(9Z)/16:1(9Z)) => Ethanolamine + CL(18:1(9Z)/16:1(9Z)/19:0cycv8c/19:0cycv8c) (PW_R005110)
PE(16:1(9Z)/17:0) + PG(18:1(9Z)/18:1(9Z)) => Ethanolamine + CL(18:1(9Z)/16:1(9Z)/17:0cycw7c/18:1(9Z)) (PW_R005111)
PG(18:1(9Z)/18:1(9Z)) + PE(14:0/16:0) => CL(18:1(9Z)/18:1(9Z)/14:0/16:0) + Ethanolamine (PW_R005112)
PE(17:0cycw7c/17:0cycw7c) + PG(18:1(9Z)/16:1(9Z)) => Ethanolamine + CL(18:1(9Z)/16:1(9Z)/17:0cycw7c/17:0cycw7c) (PW_R005113)
PG(18:1(9Z)/18:1(9Z)) + PE(14:0/16:1(9Z)) => CL(18:1(9Z)/18:1(9Z)/14:0/16:1(9Z)) + Ethanolamine (PW_R005114)
PG(18:1(9Z)/18:1(9Z)) + PE(18:0/17:0cycw7c) => Ethanolamine + CL(18:1(9Z)/18:1(9Z)/17:0cycw7c/18:1(9Z)) (PW_R005115)
PG(16:1(9Z)/16:1(9Z)) + PE(18:1(9Z)/19:iso) => CL(18:1(9Z)/16:1(9Z)/19:0cycv8c/16:1(9Z)) + Ethanolamine (PW_R005116)
(R)-3-hydroxy-cis-palm-9-eoyl-[acyl-carrier protein] => Water + trans-3-cis-9-palmitoleoyl-[acyl-carrier protein] (PMID 21988831)
1-Acyl-sn-glycero-3-phosphoethanolamine (N-C16:0) + Water => Glycerylphosphorylethanolamine + Hydrogen ion + Palmitic acid (PMID 21988831)
PE(19:0cycw8c/17:0cycw7c) + PG(18:1(9Z)/18:1(9Z)) => Ethanolamine + CL(18:1(9Z)/18:1(9Z)/17:0cycw7c/19:0cycv8c) (PW_R005117)
PG(16:1(9Z)/16:1(9Z)) + PE(17:0/18:1(11Z)) => CL(18:1(9Z)/16:1(9Z)/17:0cycw7c/16:1(9Z)) + Ethanolamine (PW_R005118)
PE(15:0/19:iso) + PG(15:0/19:iso) => CL(19:0cycv8c/15:0cyclo/19:0cycv8c/15:0cyclo) + Ethanolamine (PW_R005119)
PG(19:0cycv8c/15:0cyclo) + PE(19:0cycv8c/16:0) => CL(19:0cycv8c/15:0cyclo/19:0cycv8c/16:0) + Ethanolamine (PW_R005120)
PE(19:iso/19:iso) + PG(15:0/16:1) => CL(19:0cycv8c/15:0cyclo/19:0cycv8c/16:1(9Z)) + Ethanolamine (PW_R005121)
PG(15:0/19:iso) + PE(18:1(9Z)/19:iso) => Ethanolamine + CL(19:0cycv8c/15:0cyclo/19:0cycv8c/18:1(9Z)) (PW_R005122)
PE(15:0/17:0cycw7c) + PG(15:0/19:iso) => CL(19:0cycv8c/15:0cyclo/17:0cycw7c/15:0cyclo) + Ethanolamine (PW_R005123)
PG(16:0/17:0cycw7c) + PE(19:iso/19:iso) => CL(19:0cycv8c/19:0cycv8c/17:0cycw7c/16:0) + Ethanolamine (PW_R005124)
PG(16:1(9Z)/17:0) + PE(19:iso/19:iso) => Ethanolamine + CL(19:0cycv8c/19:0cycv8c/17:0cycw7c/16:1(9Z)) (PW_R005125)
PG(15:0/14:0(3-OH)) + PE(19:iso/19:iso) => CL(19:0cycv8c/19:0cycv8c/14:0/15:0cyclo) + Ethanolamine (PW_R005126)
1-Acyl-sn-glycero-3-phosphoethanolamine (N-C16:1) + Water => Glycerylphosphorylethanolamine + Hydrogen ion + Hexadecenoate (n-C16:1) (PMID 21988831)
PE(19:0cycv8c/19:0cycv8c) + PG(14:0/16:0) => CL(19:0cycv8c/19:0cycv8c/14:0/16:0) + Ethanolamine (PW_R005127)
PE(19:iso/19:iso) + PG(14:0/16:1(9Z)) => CL(19:0cycv8c/19:0cycv8c/14:0/16:1(9Z)) + Ethanolamine (PW_R005128)
PE(19:iso/19:iso) + PG(14:0/18:1(11Z)) => Ethanolamine + CL(19:0cycv8c/19:0cycv8c/14:0/18:1(9Z)) (PW_R005129)
PG(17:0/17:0) + PE(19:iso/19:iso) => CL(17:0cycw7c/19:0cycv8c/17:0cycw7c/19:0cycv8c) + Ethanolamine (PW_R005130)
PG(14:0/17:0cycw7c) + PE(19:iso/19:iso) => CL(17:0cycw7c/19:0cycv8c/14:0/19:0cycv8c) + Ethanolamine (PW_R005131)
PE(17:0cycw7c/17:0cycw7c) + PG(15:0cyclo/14:0(3-OH)) => CL(17:0cycw7c/15:0cyclo/14:0/17:0cycw7c) + Ethanolamine (PW_R005132)
PG(16:0/17:0cycw7c) + PE(19:iso/19:iso) => Ethanolamine + CL(16:0/17:0cycw7c/19:0cycv8c/19:0cycv8c) (PW_R005133)
PG(19:0cycv8c/19:iso) + PE(15:0/18:1(9Z)) => Ethanolamine + CL(15:0cyclo/18:1(9Z)/19:0cycv8c/19:0cycv8c) (PW_R005134)
PG(14:0/16:0) + PE(14:0/16:0) => CL(14:0/16:0/14:0/16:0) + Ethanolamine (PW_R005135)
PE(15:0/18:1(9Z)) + PG(15:0/16:1) => CL(15:0cyclo/15:0cyclo/18:1(9Z)/16:0) + Ethanolamine (PW_R005136)
1-Acyl-sn-glycero-3-phosphoethanolamine (N-C18:0) + Water => Glycerylphosphorylethanolamine + Hydrogen ion + Octadecanoate (N-C18:0) (PMID 21988831)
PE(17:0cycw7c/14:0(3-OH)) + PG(18:1(9Z)/18:1(9Z)) => Ethanolamine + CL(18:1(9Z)/18:1(9Z)/17:0cycw7c/14:0) (PW_R005137)
PG(18:1(9Z)/19:0cycv8c) + PE(17:0cycw7c/17:0cycw7c) => Ethanolamine + CL(18:1(9Z)/19:0cycv8c/17:0cycw7c/17:0cycw7c) (PW_R005203)
PS(14:0/18:1(11Z)) => Glycerol + a cardiolipin (PW_R003591)
PG(18:0/18:0) => Glycerol + CL(16:0/16:0/16:0/16:1(9Z)) (PW_R003743)
PG(18:2(9Z,12Z)/18:2(9Z,12Z)) => CL(18:2(9Z,12Z)/18:2(9Z,12Z)/18:2(9Z,12Z)/18:2(9Z,12Z)) + Glycerol (PW_R003806)
2 PG(18:1(9Z)/18:1(9Z)) => Glycerol + CL(18:1(9Z)/18:1(9Z)/18:1(9Z)/18:1(9Z)) (PW_R003825)
PG(14:0(3-OH)/15:0) => Glycerol + CL(15:0cyclo/15:0cyclo/14:0/16:0) (PW_R003852)